3-Hydroxystearoyl-CoA (cpd14936) in ModelSEED biochemistry

formula C39H66N7O18P3S, charge -4, mass 1046.0; SMILES CCCCCCCCCCCCCCCC(O)CC(=O)SCCNC(=O)CCNC(=O)[C@H](O)C(C)(C)COP(=O)([O-])OP(=O)([O-])OC[C@H]1O[C@@H](n2cnc3c(N)ncnc32)[C@H](O)[C@@H]1OP(=O)([O-])[O-]; InChIKey WZMAIEGYXCOYSH-FWBOWLIOSA-J

Synonyms: 3'-phosphonatoadenosine 5'-{3-[(3R)-3-hydroxy-4-{[3-({2-[(3-hydroxyoctadecanoyl)sulfanyl]ethyl}amino)-3-oxopropyl]amino}-2,2-dimethyl-4-oxobutyl] diphosphate}; 3-Hydroxyoctadecanoyl-CoA; 3-hydroxyoctadecanoyl-CoA; 3-hydroxyoctadecanoyl-coenzyme A(4-); 3-hydroxystearoyl-CoA(4-); 3-hydroxystearoyl-coenzyme A(4-); beta-Hydroxystearoyl-CoA

KEGG C16217; ChEBI 71408; BiGG 3hodcoa

Formed in:
- NADPH + H+ + 3-Oxostearoyl-CoA <=> NADP + 3-Hydroxystearoyl-CoA (rxn07573, EC 1.1.1.-)
Consumed in:
- 3-Hydroxystearoyl-CoA <=> H2O + (2E)-Octadecenoyl-CoA (rxn07574, EC 4.2.1.-)
- NAD + 3-Hydroxystearoyl-CoA <=> NADH + H+ + 3-Oxostearoyl-CoA (rxn12277)